# Retinal rod rhodopsin-sensitive cGMP 3',5'-cyclic phosphodiesterase subunit gamma (gene PDE6G, UniProt P18545, HMDBP00637, locus 17q25); also called GMP-PDE gamma

Organism: Homo sapiens
Type: enzyme
Location: Cytoplasmic
General function: Involved in 3',5'-cyclic-nucleotide phosphodiesterase activity
Specific function: Participates in processes of transmission and amplification of the visual signal. cGMP-PDEs are the effector molecules in G-protein-mediated phototransduction in vertebrate rods and cones.
Domains: PDE6_gamma (PF04868)

## Reactions
Guanosine 3',5'-cyclic phosphate + Water = Guanosine monophosphate (experimental data)

## Pathways
Phototransduction (map04744); Purine metabolism (map00230)

## Associated metabolites
Adenosine monophosphate; Cyclic AMP; Cyclic GMP; Guanosine monophosphate; Water; Vardenafil (PMID 18779324)

## Gene Ontology
Biological process: visual perception; blood coagulation; activation of MAPK activity; positive regulation of epidermal growth factor receptor signaling pathway; positive regulation of G-protein coupled receptor protein signaling pathway
Cellular component: cytosol
Function: phosphoric diester hydrolase activity; gmp binding; cgmp binding; cyclic-nucleotide phosphodiesterase activity; 3',5'-cyclic-nucleotide phosphodiesterase activity; phosphoric ester hydrolase activity; purine nucleoside binding; nucleoside binding; hydrolase activity; hydrolase activity, acting on ester bonds; catalytic activity; binding
Molecular function: enzyme inhibitor activity; cGMP binding; 3',5'-cyclic-GMP phosphodiesterase activity
Process: visual perception; sensory perception of light stimulus; sensory perception; neurological system process; system process; multicellular organismal process

## References
PMID 15489334, PMID 17974005, PMID 2161380, PMID 1965799, PMID 8125719